trans-4-hydroxy-L-proline degradation II

Organisms with evidence: Pseudomonas aeruginosa, Pseudomonas putida, Pseudomonas aeruginosa PAO1, Haloferax volcanii, Caulobacter vibrioides CB15, Saccharolobus solfataricus, Acinetobacter baylyi ADP1
Source: MetaCyc
The source copy stores no step order; order and directions below are inferred from shared metabolites.

Identifier: PWY-5159
Synonyms: trans-4-hydroxy-L-proline degradation II,4-hydroxyproline degradation II
Pathway class: hydroxy-L-proline Degradation
Expected taxonomic range: Pseudomonadota
Key reactions: cis-4-hydroxy-D-proline dehydrogenase; delta1-pyrroline-4-hydroxy-2-carboxylate deaminase

Reaction steps:
1. trans-4-hydroxy-L-proline <=> (4R)-4-hydroxy-D-proline (EC 5.1.1.8; 4-HYDROXYPROLINE-EPIMERASE-RXN)
   enzyme: 4-hydroxyproline epimerase [Pseudomonas aeruginosa], encoded by lhpA (PA1268); inhibited by pyrrole-2-carboxylate (competitive)
   enzyme: hydroxyproline 2-epimerase [Pseudomonas putida], encoded by proR (PP_1258); inhibited by semicarbazide, diethyldithiocarbamate, Cd2+, iodoacetate, Hg2+, o-phenanthroline, p-chloromercuribenzoate, atabrine, potassium cyanide, Ag+, copper sulfate, sarcosine (competitive), 3-pyrrolidinol (competitive), hydrazine, pyrrole-2-carboxylate (competitive), arsenate, N-ethylmaleimide, 2,2'-dipyridyl, Zn2+, hydroxylamine; located in cytosol
2. (4R)-4-hydroxy-D-proline + oxygen + a reduced unknown electron carrier => 1-pyrroline-4-hydroxy-2-carboxylate + 2 H2O + an oxidized unknown electron carrier + H+ (EC 1.14.19.-; RXN-8003)
   enzyme: cis-4-hydroxy-D-proline dehydrogenase, encoded by lhpB (Q88NF6); cofactors: FAD; activated by Ca2+, Mg2+, Mn2+; inhibited by dicoumarol, hydrogen cyanide, atabrine, EDTA, antimycin A, azide
   enzyme: D-hydroxyproline dehydrogenase [Pseudomonas aeruginosa], encoded by lhpB (Q9I477) + lhpE (Q9I478)
   enzyme: cis-4-hydroxy-D-proline dehydrogenase [Pseudomonas aeruginosa], encoded by lhpF
3. H+ + H2O + 1-pyrroline-4-hydroxy-2-carboxylate => ammonium + 2,5-dioxopentanoate (EC 3.5.4.22; 3.5.4.22-RXN)
   enzyme: Δ1-pyrroline-4-hydroxy-2-carboxylate deaminase, encoded by lhpC (Q88NF4); inhibited by copper sulfate, p-mercuribenzoate, 2-dehydro-3-deoxy-L-arabinonate (competitive), pyruvate (competitive), Hg2+, Ag+
4. 2,5-dioxopentanoate + H2O + NADP+ => 2-oxoglutarate + NADPH + 2 H+ (EC 1.2.1.26; 25-DIOXOVALERATE-DEHYDROGENASE-RXN)
   enzyme: α-ketoglutarate semialdehyde dehydrogenase [Haloferax volcanii], encoded by HVO_B0039
   enzyme: 2,5-dioxovalerate dehydrogenase [Caulobacter crescentus], encoded by xylA (A0A0H3C801)
   enzyme: 2,5-dioxopentanoate dehydrogenase [Sulfolobus solfataricus], encoded by dopDH (SSO3117)
   enzyme: α-ketoglutaric semialdehyde dehydrogenase, encoded by lhpG (Q88NF5)
   enzyme: α-ketoglutarate semialdehyde dehydrogenase [Acinetobacter sp. ADP1], encoded by ACIAD0131

Genes (11): lhpA, proR, lhpB, lhpE, lhpF, lhpC, HVO_B0039, xylA, dopDH, lhpG, ACIAD0131
